Organism: Influenza A virus (A/chicken/Hong Kong/YU562/2001(H5N1))
EC: 3.2.1.18
Specific function: Catalyzes the removal of terminal sialic acid residues from viral and cellular glycoconjugates. Cleaves off the terminal sialic acids on the glycosylated HA during virus budding to facilitate virus release. Additionally helps virus spread through the circulation by further removing sialic acids from the cell surface. These cleavages prevent self-aggregation and ensure the efficient spread of the progeny virus from cell to cell. Otherwise, infection would be limited to one round of replication. Described as a receptor-destroying enzyme because it cleaves a terminal sialic acid from the cellular receptors. May facilitate viral invasion of the upper airways by cleaving the sialic acid moieties on the mucin of the airway epithelial cells. Likely to plays a role in the budding process through its association with lipid rafts during intracellular transport. May additionally display a raft-association independent effect on budding. Plays a role in the determination of host range restriction on replication and virulence. Sialidase activity in late endosome/lysosome traffic seems to enhance virus replication.
Domains: Neur (PF00064)

Gene Ontology
Biological process: carbohydrate metabolic process
Cellular component: integral to membrane; host cell plasma membrane; virion membrane
Molecular function: metal ion binding; exo-alpha-(2->3)-sialidase activity; exo-alpha-(2->6)-sialidase activity; exo-alpha-(2->8)-sialidase activity

References
PMID 12077307

Protein: Neuraminidase (gene NA, UniProt Q809V4, HMDBP14259)